Hydrogen sulfide biosynthesis in Escherichia coli (strain B / REL606)

Class: Sulfur metabolism

Sub-pathway: hydrogen sulfide from sulfite (NADPH route)
Step 1 of 1: Sulfite reductase [NADPH] hemoprotein beta-component, gene cysI (ECB_02608), UniProt C6UCN7, EC 1.8.1.2
  hydrogen sulfide + 3 NADP(+) + 3 H2O = sulfite + 3 NADPH + 4 H(+) [RHEA:13801]
  Cofactors: siroheme, [4Fe-4S] cluster
  Evidence for the pathway: by sequence model
